MNXR154922: reaction in the MetaNetX namespace

Reaction: But-2-enoyl-coa + NADH = butanoyl-CoA + NAD(+)
Not balanced or not checked.
Compounds:
- But-2-enoyl-coa (MNXM1092623; biggM:but2encoa)
- NADH (MNXM10; chebi:57945), C21H27N7O14P2, charge -2, SMILES NC(=O)C1=CN([C@@H]2O[C@H](COP(=O)([O-])OP(=O)([O-])OC[C@H]3O[C@@H](N4C=NC5=C4N=CN=C5N)[C@H](O)[C@@H]3O)[C@@H](O)[C@H]2O)C=CC1
- butanoyl-CoA (MNXM1104300; chebi:57371), C25H38N7O17P3S, charge -4, SMILES CCCC(=O)SCCNC(=O)CCNC(=O)[C@H](O)C(C)(C)COP(=O)([O-])OP(=O)([O-])OC[C@H]1O[C@@H](N2C=NC3=C2N=CN=C3N)[C@H](O)[C@@H]1OP(=O)([O-])[O-]
- NAD(+) (MNXM8; chebi:57540), C21H26N7O14P2, charge -1, SMILES NC(=O)C1=CC=C[N+]([C@@H]2O[C@H](COP(=O)([O-])OP(=O)([O-])OC[C@H]3O[C@@H](N4C=NC5=C4N=CN=C5N)[C@H](O)[C@@H]3O)[C@@H](O)[C@H]2O)=C1

The same reaction in each source database:
- BiGG BTCR: H+ + Nicotinamide adenine dinucleotide - reduced + But-2-enoyl-coa = Butanoyl-CoA + Nicotinamide adenine dinucleotide
